Transport systems of one family in the Transporter Classification Database ().

Phage T5 portal protein of 403 aas (Huet et al. 2016). It forms the portal vertex of the capsid and plays a role in governing correct capsid geometry. This portal plays critical roles in capsid assembly, genome packaging, head completion protein attachment, and genome ejection. The portal protein multimerizes as a single ring-shaped homododecamer arranged around a central channel (By similarity). It binds to the terminase subunits to form the packaging machine (Huet et al. 2016).
  Example: Portal protein of E. coli bacteriophage T5
  Substrates: deoxyribonucleic acid
  Protein: ORF141 (Q6QGD5) - Portal protein - Escherichia phage T5 (Enterobacteria phage T5) - 1 TMS - Virion

Phage portal protein of 426 aas. The third gene upstream from the protease gene encodes the portal protein for phage HK97. The presence of the portal protein is not required for assembly of the capsid protein in this system (Duda et al. 1995).
  Example: PPP of Vibrio parahaemolyticus phage HK97
  Substrates: deoxyribonucleic acid
  Protein: WP_069539223.1 - phage portal protein - Vibrio parahaemolyticus

Phage portal protein of 416 aa
  Example: PPP of Clostridium botulinum
  Substrates: deoxyribonucleic acid
  Protein: WP_012343508.1 - phage portal protein - Clostridium botulinum

Uncharacterized protein of 414 aas
  Example: UP of Armatimonadetes bacterium CP1_7O (hot springs metagenome)
  Substrates: deoxyribonucleic acid
  Protein: OYT68908.1 - hypothetical protein CFK48_09990 - Armatimonadetes bacterium CP1_7O - 1 TMS

Phage portal protein of 469 aa
  Example: PPP of Bifidobacterium longum
  Substrates: deoxyribonucleic acid
  Protein: WP_101010351.1 - phage portal protein - Bifidobacterium longum - 1 TMS

HK97 family phage portal protein of 418 aa
  Example: PPP of Fusobacterium nucleatum
  Substrates: deoxyribonucleic acid
  Protein: AGM23108.1 - HK97 family phage portal protein - Fusobacterium nucleatum subsp. animalis 4_8

Phage portal protein of 433 aa
  Example: PPP of Chlorobi bacterium OLB5
  Substrates: deoxyribonucleic acid
  Protein: KXK56258.1 - Phage portal protein - Chlorobi bacterium OLB5

Uncharacterized protein of 455 aas
  Example: UP of Sulfuricurvum sp. MLSB (wastewater metagenome)
  Substrates: deoxyribonucleic acid
  Protein: KFN39029.1 - hypothetical protein JU82_08825 - Sulfuricurvum sp. MLSB

Uncharacterized protein sk1p04 of 378 aas
  Example: UP of Lactococcus virus sk1
  Substrates: deoxyribonucleic acid
  Protein: NP_044950.1 - hypothetical protein sk1p04 - Lactococcus virus sk1

Phage portal protein of 658 aa
  Example: Bacteria Deinococcus-Thermus Phage portal protein of Deinococcus actinosclerus
  Protein: WP_062159062.1 - phage portal protein - Deinococcus actinosclerus

The (potential) pore-forming minor capsid protein of B. subtilis phage SPP1, gp7 of 308 aas and 0 putative TMSs (Vinga et al. 2006). See family description for details.
  Example: Viruses Caudovirales Gp7 of Bacillus subtilis phage, SPP1. (Q38442)
  Protein: 7 (Q38442) - Minor head protein GP7 - Bacillus phage SPP1 (Bacteriophage SPP1) - Membrane / Multi-pass membrane protein
  PMIDs: 9180375, 9434185, 1583695

Phage head morphogenesis, SPP1 gp7 family domain protein of 460 aas and 0 TMSs.
  Example: Gp7 of Clostridioides difficile
  Protein: EQJ32199.1 - phage head morphogenesis, SPP1 gp7 family domain protein - Clostridioides difficile P19

Uncharacterized protein of 814 aas
  Example: Bacteria Actinobacteria UP of Nocardia cyriacigeorgica
  Protein: WP_138451709.1 - hypothetical protein - Nocardia cyriacigeorgica

Minor capsid protein of 475 aa
  Example: Bacteria Proteobacteria Capsid protein of Haemophilus influenzae
  Protein: WP_103757465.1 - minor capsid protein - Haemophilus influenzae

Minor capsid protein of766 aa
  Example: Viruses Caudovirales Capsid protein of Gordonia phage Tangent
  Protein: AYR03562.1 - minor capsid protein - Gordonia phage Tangent

Uncharacterized protein of 359 aas and 1 N-terminal TMS
  Example: Bacteria Firmicutes UP of Macrococcus canis
  Protein: WP_086042863.1 - hypothetical protein - Macrococcus canis - 1 TMS

Uncharacterized protein of 503 aas
  Example: Bacteria Bacteroidetes UP of Rudanella sp.
  Protein: WP_152124751.1 - hypothetical protein - Rudanella sp. HX-22-17

Uncharacterized protein of 538 aas
  Example: Viruses Caudovirales UP of uncultured Mediterranean phage uvMED
  Protein: BAQ92556.1 - hypothetical protein - uncultured Mediterranean phage uvMED

Uncharacterized protein of 1030 aas
  Example: Archaea UP of Candidatus Pacearchaeota archaeon (marine metagenome)
  Protein: MAH48111.1 - hypothetical protein CMI37_19970 - Candidatus Pacearchaeota archaeon

Uncharacterized protein of 341 aas
  Example: Bacteria Proteobacteria UP of Oceaniglobus sp. YLY08
  Protein: WP_108482264.1 - hypothetical protein - Oceaniglobus sp. YLY08

Phage head morphogenesis protein of 298 aa
  Example: Bacteria Proteobacteria Morphogenesis protein of E. coli
  Protein: WP_115195428.1 - phage head morphogenesis protein - Escherichia coli

The entry described above is The Phage Portal Protein 2 (PPP2) Family (TC 1.W.2).